Organism: Homo sapiens

Complexes listed under this subunit:
- HT_DM_Cluster213: CYB5B, CYB5A, CISD2, AIFM3, [this subunit] [Compleat; PMID 22036573]
- [this subunit] x2 [PDB; PDB:2qd0, PDB:2qh7, PDB:3ew0, PDB:3lpq, PDB:4f1e, PDB:7p0o, PDB:4f28, PDB:4ezf]

Subunit: CISD1